MNXR162490: 3-Hydroxyacyl Coenzyme A Dehydrogenase

Reaction: NADH (MNXM10) + H(+) (MNXM1) + 3-oxopristanoyl-CoA (MNXM726584) = 3(R)-Hydroxy-Pristanoyl Coenzyme A (MNXM744509) + NAD(+) (MNXM8)
Mass and charge balanced.
Compounds:
- NADH (MNXM10; chebi:57945), C21H27N7O14P2, charge -2, SMILES NC(=O)C1=CN([C@@H]2O[C@H](COP(=O)([O-])OP(=O)([O-])OC[C@H]3O[C@@H](N4C=NC5=C4N=CN=C5N)[C@H](O)[C@@H]3O)[C@@H](O)[C@H]2O)C=CC1
- H(+) (MNXM1; mnx:PROTON), H, charge 1, SMILES [H+]
- 3-oxopristanoyl-CoA (MNXM726584; chebi:57291), C40H66N7O18P3S, charge -4, SMILES CC(C)CCCC(C)CCCC(C)CCC(=O)C(C)C(=O)SCCNC(=O)CCNC(=O)[C@H](O)C(C)(C)COP(=O)([O-])OP(=O)([O-])OC[C@H]1O[C@@H](N2C=NC3=C2N=CN=C3N)[C@H](O)[C@@H]1OP(=O)([O-])[O-]
- 3(R)-Hydroxy-Pristanoyl Coenzyme A (MNXM744509; biggM:CE5934), C40H68N7O18P3S, charge -4, SMILES CC(C)CCCC(C)CCCC(C)CCC(O)C(C)C(=O)SCCNC(=O)CCNC(=O)C(O)C(C)(C)COP(=O)([O-])OP(=O)([O-])OCC1O[C@H](N2C=NC3=C2N=CN=C3N)C(O)C1OP(=O)([O-])[O-]
- NAD(+) (MNXM8; chebi:57540), C21H26N7O14P2, charge -1, SMILES NC(=O)C1=CC=C[N+]([C@@H]2O[C@H](COP(=O)([O-])OP(=O)([O-])OC[C@H]3O[C@@H](N4C=NC5=C4N=CN=C5N)[C@H](O)[C@@H]3O)[C@@H](O)[C@H]2O)=C1

The same reaction in each source database:
- BiGG RE3082X (3-Hydroxyacyl Coenzyme A Dehydrogenase): H+ + Nicotinamide adenine dinucleotide - reduced + 3-Oxopristanoyl Coenzyme A = Nicotinamide adenine dinucleotide + 3(R)-Hydroxy-Pristanoyl Coenzyme A
- VMH RE3082X: Nicotinamide adenine dinucleotide + 3(R)-hydroxy-pristanoyl-CoA => h + Nicotinamide adenine dinucleotide - reduced + 3-oxopristanoyl-CoA(4-)
